Abortive PDCoV infection triggers Wnt/Beta-catenin pathway activation, enhancing intestinal stem cell self-renewal and promoting chicken resistance
Abortive PDCoV infection triggers Wnt/β-catenin pathway activation, enhancing intestinal stem cell self-renewal and promoting chicken resistance. Shuai Zhang, et al. J Virol. 2025 Apr;99(4). PMC11998530, F8

Schematic diagram of abortive infection induced intestinal epithelial regeneration via the Wnt/β-catenin pathway in PDCoV-infected chicken intestine

Possible Homo sapiens genes, matched automatically to the figure's text: APC, CTNNB1, LGR5
